Regulator: ABCA1
Type: protein
Organism: Homo sapiens
Identifier: O95477
Protein name: Phospholipid-transporting ATPase ABCA1

Targets:
1. ABCA1 up-regulates HDL_assembly (phenotype) (indirect). PMID 23077142
2. ABCA1 up-regulates the activity of APOA1 by binding. PMID 15347662
3. ABCA1 up-regulates the activity of MEGF10 by binding. PMID 17205124